A lipid-related gene of Arabidopsis thaliana (LIPID MAPS Proteome Database).

EC Number: 1.13.11.12
Summary: Chloroplast lipoxygenase required for wound-induced jasmonic acid accumulation in Arabidopsis.Mutants are resistant to Staphylococcus aureus and accumulate salicylic acid upon infection.
Catalytic Activity: Alpha-linolenate + O(2) = (9Z,11E,13S,15Z)-13- hydroperoxyoctadeca-9,11,15-trienoate.
Catalytic Activity: Linoleate + O(2) = (9Z,11E,13S)-13- hydroperoxyoctadeca-9,11-dienoate.
Cofactor: Name=Fe cation; Xref=ChEBI:CHEBI:24875; Evidence={ECO:0000255 PROSITE-ProRule:PRU00726}; Note=Binds 1 Fe cation per subunit. Iron is tightly bound. {ECO:0000255 PROSITE-ProRule:PRU00726};
Function: 13S-lipoxygenase that can use linolenic acid as substrates. Plant lipoxygenases may be involved in a number of diverse aspects of plant physiology including growth and development, pest resistance, and senescence or responses to wounding. Catalyzes the hydroperoxidation of lipids containing a cis,cis-1,4-pentadiene structure. Required for the wound-induced synthesis of jasmonic acid (JA) in leaves. {ECO:0000269 PubMed:18949503, ECO:0000269 PubMed:7567995}.
Induction: By methyl jasmonate (MeJA) and wounding, probably through nitric oxide-mediated (NO) induction. Slightly locally induced upon herbivors infestation such as aphids (Myzus persicae and Brevicoryne brassicae), or caterpillar (Spodoptera exigua). Induced by leaf-volatiles generated by herbivors-mediated wounding such as (E)-2-hexenal, (Z)-3-hexenal, (Z)-3-hexenol or allo- ocimene (2,6-dimethyl-2,4,6-octatriene). Increased levels by bacterial pathogens (e.g. P.viridiflava and P.syringae pv. tomato). Repressed by WRKY62. {ECO:0000269 PubMed:11090221, ECO:0000269 PubMed:11161062, ECO:0000269 PubMed:11874572, ECO:0000269 PubMed:14716563, ECO:0000269 PubMed:15879447, ECO:0000269 PubMed:17313166, ECO:0000269 PubMed:17510065, ECO:0000269 PubMed:17545220, ECO:0000269 PubMed:18487634}.
Pathway: Lipid metabolism; oxylipin biosynthesis. {ECO:0000255 PROSITE-ProRule:PRU00726}.
Similarity: Belongs to the lipoxygenase family. {ECO:0000305}.
Similarity: Contains 1 lipoxygenase domain. {ECO:0000255 PROSITE- ProRule:PRU00726}.
Similarity: Contains 1 PLAT domain. {ECO:0000255 PROSITE- ProRule:PRU00152}.
Subcellular Location: Plastid, chloroplast. Cytoplasm. Note=The unprocessed form is cytoplasmic whereas the cleaved form is chloroplastic.
Subunit: Interacts with EIF4E2. {ECO:0000269 PubMed:11117257}.
Tissue Specificity: In leaves and inflorescences but not abundant in seeds, roots and stems. {ECO:0000269 PubMed:17369372}.
KEGG pathways: alpha-Linolenic acid metabolism; Linoleic acid metabolism
Reactome pathways: Synthesis of 12-eicosatetraenoic acid derivatives
GO function: iron ion binding (IEA); linoleate 13S-lipoxygenase activity (IDA)
GO process: jasmonic acid biosynthetic process (IMP); lipid oxidation (IDA); oxylipin biosynthetic process (IEA); response to bacterium (IEP); response to fungus (IEP); response to herbivore (IEP); response to jasmonic acid (IEP); response to wounding (IEP)
GO component: chloroplast (IDA); chloroplast envelope (IDA); chloroplast stroma (IDA); chloroplast thylakoid membrane (IDA); cytoplasm (IDA)
Domains: Lipase/lipooxygenase, PLAT/LH2; Lipoxygenase; Lipoxygenase, C-terminal; Lipoxygenase, conserved site; Lipoxygenase, domain 3; Lipoxygenase, iron binding site; Lipoxygenase, plant; PLAT/LH2 domain

The entry described above is LOX2, lipoxygenase 2 (Arabidopsis thaliana).